A KEGG ortholog group

[Diseases]
* Neurodevelopmental disorder with macrocephaly (H02616)

[Functional classification]
* KEGG Orthology (KO) > Brite Hierarchies > Protein families: genetic information processing > Transcription factors
* KEGG Orthology (KO) > Brite Hierarchies > Protein families: genetic information processing > Ubiquitin system
* Transcription factors > Eukaryotic type > Zinc finger > Cys2His2 BTB-ZF factors
* Ubiquitin system > Ubiquitin ligases (E3) > Multi subunit type E3 > Cul3 complex > Adoptor and target recognizing subunit (BTB)

This ortholog is zinc finger and BTB domain-containing protein 7.
KEGG ortholog K10494
Symbol: ZBTB7

[Genes in model organisms]
* Homo sapiens (human): ZBTB7C, ZBTB7B, ZBTB7A
* Mus musculus (house mouse): Zbtb7a, Zbtb7c, Zbtb7b
* Rattus norvegicus (rat): Zbtb7a, Zbtb7b, Zbtb7c
* Danio rerio (zebrafish): zbtb7c, zbtb7a

[References]
* Jeon BN et al. Proto-oncogene FBI-1 (Pokemon/ZBTB7A) represses transcription of the tumor suppressor Rb gene via binding competition with Sp1 and recruitment of co-repressors. J Biol Chem 283:33199-210 (2008) doi:10.1074/jbc.M802935200
* Widom RL et al. Cloning and characterization of hcKrox, a transcriptional regulator of extracellular matrix gene expression. Gene 198:407-20 (1997) PMID:9370309
